Possible Homo sapiens genes, matched automatically to the figure's text: ATR, ATM, HUS1, RAD17, ATRIP, TOPBP1, BRCA1, MDC1

Caption: Model for the mammalian DNA damage checkpoint pathways and/or systems. Two main DNA damage checkpoint pathways and/or systems have been defined on the basis of the PIKK family member damage sensor (ATR or ATM) that initiates the signal transduction cascade. DNA damage by ionizing radiation (IR) and other agents that induce double-strand breaks activates the ATM pathway, while DNA damage by UV and UV-mimetic agents that produce bulky base adducts activates the ATR pathway, although there is overlap and crosstalk between the two pathways.
Paper: Circadian Clock, Cancer, and Chemotherapy. Aziz Sancar, et al. Biochemistry. 2015 Jan 20;54(2):110-123. PMC4303322, Figure 4
Pathway figure: The mammalian DNA damage checkpoint pathways and/or systems
